MNXR108055: (-)-trans-isopiperitenol:NAD+ oxidoreductase

Reaction: NADH + (6R)-isopiperitenone + H(+) = (1S,6R)-isopiperitenol + NAD(+)
Mass and charge balanced.
Compounds:
- NADH (MNXM10; chebi:57945), C21H27N7O14P2, charge -2, SMILES NC(=O)C1=CN([C@@H]2O[C@H](COP(=O)([O-])OP(=O)([O-])OC[C@H]3O[C@@H](N4C=NC5=C4N=CN=C5N)[C@H](O)[C@@H]3O)[C@@H](O)[C@H]2O)C=CC1
- (6R)-isopiperitenone (MNXM1787; chebi:15408), C10H14O, charge 0, SMILES C=C(C)[C@H]1CCC(C)=CC1=O
- H(+) (MNXM1; mnx:PROTON), H, charge 1, SMILES [H+]
- (1S,6R)-isopiperitenol (MNXM2038; chebi:15406), C10H16O, charge 0, SMILES C=C(C)[C@H]1CCC(C)=C[C@@H]1O
- NAD(+) (MNXM8; chebi:57540), C21H26N7O14P2, charge -1, SMILES NC(=O)C1=CC=C[N+]([C@@H]2O[C@H](COP(=O)([O-])OP(=O)([O-])OC[C@H]3O[C@@H](N4C=NC5=C4N=CN=C5N)[C@H](O)[C@@H]3O)[C@@H](O)[C@H]2O)=C1
EC numbers: 1.1.1.223 (isopiperitenol dehydrogenase)

The same reaction in each source database:
- KEGG R03261 ((-)-trans-isopiperitenol:NAD+ oxidoreductase): (-)-trans-Isopiperitenol + NAD+ <=> (-)-Isopiperitenone + NADH + H+
- MetaCyc ISOPIPERITENOL-DEHYDROGENASE-RXN: (-)-trans-isopiperitenol + NAD+ => (-)-isopiperitenone + NADH + H+
- Rhea 20860: (1S,6R)-isopiperitenol + NAD(+) = (6R)-isopiperitenone + NADH + H(+)
- ModelSEED rxn19950 ((-)-trans-isopiperitenol:NAD+ oxidoreductase; ISOPIPERITENOL-DEHYDROGENASE-RXN.m; isopiperitenol dehydrogenase): NAD + (-)-trans-Isopiperitenol = NADH + H+ + (-)-Isopiperitenone
